Ortholog: BRCA1-associated protein
KEGG ortholog K10632
Symbol: BRAP
EC: 2.3.2.27

## Pathways
- Ras signaling pathway (map04014)

## Functional classification
- KEGG Orthology (KO) > Brite Hierarchies > Protein families: genetic information processing > Ubiquitin system
- Enzymes > 2. Transferases > 2.3  Acyltransferases > 2.3.2  Aminoacyltransferases > 2.3.2.27  RING-type E3 ubiquitin transferase
- Ubiquitin system > Ubiquitin ligases (E3) > Single Ring-finger type E3 > Other single Ring-finger type E3

## Genes in model organisms
- Homo sapiens (human): BRAP
- Mus musculus (house mouse): Brap
- Drosophila melanogaster (fruit fly): CG5555
- Caenorhabditis elegans (nematode): brap-2
- Saccharomyces cerevisiae (budding yeast): ETP1
- Arabidopsis thaliana (thale cress): BRIZ2, BRIZ1
- Rattus norvegicus (rat): Brap
- Danio rerio (zebrafish): brap
- Schizosaccharomyces pombe (fission yeast): SPOM_SPAC16E8.13
- Oryza sativa japonica (Japanese rice): 4328521, 4337211

## References
- Tsai PC et al. Polymorphism of 270 A - G in BRAP is Associated with Lower Ankle-Brachial Index in a Taiwanese Population. J Atheroscler Thromb 18:413-20 (2011) doi:10.5551/jat.7468
- Matheny SA et al. Ras regulates assembly of mitogenic signalling complexes through the effector protein IMP. Nature 427:256-60 (2004) doi:10.1038/nature02237
